Compound: Fluperlapine
KEGG compound C10967

[Properties]
Formula: C19H20FN3
Exact mass: 309.1641
Mol weight: 309.3806

[Cross-references]
CAS: 67121-76-0
PubChem: 13150
ChEBI: 5122
NIKKAJI: J128.590D
